Reaction class: C1x-C1x:C1x+*-*+O7x:C1y-C1y; C1x-C7x:C1x+*+*-*+O6a+O7x:C1y-C1y
KEGG reaction class RC03235 (atom-type changes at the reaction centre, the different atoms and the matched atoms)

Substrate-product pairs:
Brassinolide / 6-Deoxocastasterone
6-Deoxoteasterone / 7-Oxateasterone
6-Deoxotyphasterol / 7-Oxatyphasterol

Reactions:
6-Deoxocastasterone + 3 Oxygen + 3 [Reduced NADPH---hemoprotein reductase] <=> Brassinolide + 4 H2O + 3 [Oxidized NADPH---hemoprotein reductase] (R10682)
6-Deoxotyphasterol + 3 Oxygen + 3 [Reduced NADPH---hemoprotein reductase] <=> 7-Oxatyphasterol + 4 H2O + 3 [Oxidized NADPH---hemoprotein reductase] (R10683)
6-Deoxoteasterone + 3 Oxygen + 3 [Reduced NADPH---hemoprotein reductase] <=> 7-Oxateasterone + 4 H2O + 3 [Oxidized NADPH---hemoprotein reductase] (R10684)

Orthologs:
brassinosteroid 6-oxygenase / brassinolide synthase [EC:1.14.14.179 1.14.14.180] (K12640)
